An enzyme

Reaction:
  UDP-alpha-D-galactose + beta-D-galactosyl-(1->4)-beta-N-acetyl-D-glucosaminyl-R = UDP + alpha-D-galactosyl-(1->3)-beta-D-galactosyl-(1->4)-beta-N-acetylglucosaminyl-R (where R can be OH, an oligosaccharide or a glycoconjugate)

Reactions in KEGG:
  UDP-D-galactose + Lactosylceramide <=> UDP + iGb3-Cer (R11320)
  UDP-alpha-D-galactose + beta-D-Galactosyl-(1->4)-N-acetyl-beta-D-glucosaminyl-R <=> UDP + alpha-D-Galactosyl-1,3-beta-D-galactosyl-1,4-N-acetyl-D-glucosaminyl-R (R02791)
  UDP-alpha-D-galactose + N-Acetyllactosamine <=> UDP + alpha-D-Galactosyl-1,3-beta-D-galactosyl-1,4-N-acetyl-D-glucosamine (R04531)
  UDP-D-galactose + Paragloboside <=> UDP + IV3Gala-nLc4-Cer (R05978)
  N-Acetyllactosamine + UDP-D-galactose <=> Linear B type 2 trisaccharide + UDP (R06145)
  UDP-D-galactose + Lc4Cer <=> UDP + G00038 (R06169)

Substrates:
  UDP-alpha-D-galactose; beta-D-galactosyl-(1->4)-beta-N-acetyl-D-glucosaminyl-R

Products:
  UDP; alpha-D-galactosyl-(1->3)-beta-D-galactosyl-(1->4)-beta-N-acetylglucosaminyl-R

Pathways:
  Glycosphingolipid biosynthesis - lacto and neolacto series (map00601)
  Glycosphingolipid biosynthesis - globo and isoglobo series (map00603)
  Metabolic pathways (map01100)

This enzyme is N-acetyllactosaminide 3-alpha-galactosyltransferase.
EC 2.4.1.87
Class: Transferases > Glycosyltransferases > Hexosyltransferases
Systematic name: UDP-alpha-D-galactose:beta-D-galactosyl-(1->4)-beta-N-acetyl-D-glucosaminyl-R 3-alpha-D-galactosyltransferase
Also called: alpha-galactosyltransferase; UDP-Gal:beta-D-Gal(1,4)-D-GlcNAc alpha(1,3)-galactosyltransferase; UDP-Gal:N-acetyllactosaminide alpha(1,3)-galactosyltransferase; UDP-Gal:N-acetyllactosaminide alpha-1,3-D-galactosyltransferase; UDP-Gal:Galbeta1->4GlcNAc-R alpha1->3-galactosyltransferase; UDP-galactose-acetyllactosamine alpha-D-galactosyltransferase; UDPgalactose:beta-D-galactosyl-beta-1,4-N-acetyl-D-glucosaminyl-glycopeptide alpha-1,3-D-galactosyltransferase; glucosaminylglycopeptide alpha-1,3-galactosyltransferase; uridine diphosphogalactose-acetyllactosamine alpha1->3-galactosyltransferase; uridine diphosphogalactose-acetyllactosamine galactosyltransferase; uridine diphosphogalactose-galactosylacetylglucosaminylgalactosylglucosylceramide galactosyltransferase; beta-D-galactosyl-N-acetylglucosaminylglycopeptide alpha-1,3-galactosyltransferase; UDP-galactose:N-acetyllactosaminide 3-alpha-D-galactosyltransferase; UDP-galactose:beta-D-galactosyl-1,4-beta-N-acetyl-D-glucosaminyl-R 3-alpha-D-galactosyltransferase; UDP-galactose:beta-D-galactosyl-(1->4)-beta-N-acetyl-D-glucosaminyl-R 3-alpha-D-galactosyltransferase

Comment:
  Acts on beta-galactosyl-1,4-N-acetylglucosaminyl termini on asialo-alpha1-acid glycoprotein and N-acetyllactosamine (beta-D-galactosyl-1,4-N-acetyl-beta-D-glucosamine), but not on 2'-fucosylated-N-acetyllactosamine. The non-reducing terminal N-acetyllactosamine residues of glycoproteins can also act as acceptor. Now includes EC 2.4.1.124 and EC 2.4.1.151.

Orthologs:
  alpha-1,3-galactosyltransferase 2 (A3GALT2, K20736): human A3GALT2
  N-acetyllactosaminide 3-alpha-galactosyltransferase (GGTA1, K00743)

History:
  EC 2.4.1.87 created 1976, modified 1989, modified 2002 (EC 2.4.1.124 created 1984, incorporated 2002, EC 2.4.1.151 created 1984, incorporated 2002)

References:
  Basu M and Basu S. Enzymatic synthesis of a blood group B-related pentaglycosylceramide by an alpha-galactosyltransferase from rabbit bone marrow. J Biol Chem 248:1700-6 (1973) PMID:4632915
  Blanken WM and Van den Eijnden DH. Biosynthesis of terminal Gal alpha 1----3Gal beta 1----4GlcNAc-R oligosaccharide sequences on glycoconjugates. Purification and acceptor specificity of a UDP-Gal:N-acetyllactosaminide alpha 1----3-galactosyltransferase from calf thymus. J Biol Chem 260:12927-34 (1985) PMID:3932335
  Blake DA and Goldstein IJ. An alpha-D-galactosyltransferase activity in Ehrlich ascites tumor cells. Biosynthesis and characterization of a trisaccharide (alpha-D-galactose-(1 goes to 3)-N-acetyllactosamine). J Biol Chem 256:5387-93 (1981) PMID:6787040
